# Dermatan 4-sulfate
KEGG compound C20908
Also called: Chondroitin sulfate B

## Properties
- Formula: (C14H21NO14S)n

## Reactions
- 3'-Phosphoadenylyl sulfate + Dermatan 4-sulfate <=> Adenosine 3',5'-bisphosphate + Dermatan 4,6-sulfate (R10868, EC 2.8.2.33)
- Dermatan 4-sulfate <=> n 4-Deoxy-beta-D-gluc-4-enuronosyl-(1,3)-N-acetyl-D-galactosamine 4-sulfate (R10871, EC 4.2.2.19, 4.2.2.20)
- 3'-Phosphoadenylyl sulfate + Dermatan <=> Adenosine 3',5'-bisphosphate + Dermatan 4-sulfate (R10873, EC 2.8.2.35)

## Networks
- Glycosaminoglycan biosynthesis (nt06029)

## Comment
- Same as: G13022

## Cross-references
- PubChem: 254741371
